Relations of Homo sapiens DNASE1 in Comparative Toxicogenomics Database, through Pathway Commons
Pathway Commons computed the links between genes from records about chemicals. Many just mean that two genes share a chemical or a treatment in the cited papers.

DNASE1 has its expression controlled by NOG [PMID 27188386].
DNASE1 is affected by 17alpha-ethynylestradiol [PMID 17555576, 26865667]; CGP 52608 [PMID 28238834]; L-ascorbic acid [PMID 17639512]; all-trans-retinoic acid [PMID 15982314]; amiodarone [PMID 19774075]; aristolochic acid A [PMID 33212167]; cadmium dichloride [PMID 12160620]; dorsomorphin [PMID 27188386]; formaldehyde [PMID 23649840]; genistein [PMID 26865667]; isotretinoin [PMID 15982314]; methotrexate [PMID 17400583, 24449571]; nickel atom [PMID 25583101]; paracetamol [PMID 17585979, 22230336]; pinostrobin [PMID 37777166]; quercetin [PMID 17639512]; thimerosal [PMID 27188386]; urethane [PMID 28818685]; valproic acid [PMID 26272509, 27188386, 29154799].
DNASE1 is in a complex with RORA.